Curated chemical-gene interactions, Comparative Toxicogenomics Database
Organism: Heteropneustes fossilis

The compound results in increased activity of protein:
- CYP1A (PMID 10789498)

Interactions in context:
- alpha-naphthoflavone inhibits the reaction [the compound results in increased activity of CYP1A protein] (PMID 10789498)
- Copper inhibits the reaction [the compound results in increased activity of CYP1A protein] (PMID 11437463)
- Copper Sulfate inhibits the reaction [the compound results in increased activity of CYP1A protein] (PMID 11437463)

Compound: Carbofuran (MeSH D002235)
